Efficacy and safety of dihydroorotate dehydrogenase (DHODH) inhibitors “leflunomide” and “teriflunomide” in Covid-19: A narrative review
Efficacy and safety of dihydroorotate dehydrogenase (DHODH) inhibitors “leflunomide” and “teriflunomide” in Covid-19: A narrative review. Hardeep Kaur, et al. Eur J Pharmacol. 2021 Sep 5;906:174233-174233. PMC8180448, F1

Virus directed and host directed actions of DHODH inhibitors as antiviral agents. DHODH plays an important role in generation of UMP, which is used by the virus for its replication. Thus DHODH inhibitors may hamper the RNA replication process of the virus. By acting on the interferon system, DHODH inhibitors also plays crucial role in activation of innate immune system. Leflunomide/teriflunomide shows binding to the spike: ACE2 interface (in silico evidence), binds to active site of M-Pro of SARS-CoV-2 (in silico evidence). ┤indicates inhibition and ┤┤indicates possible inhibition (only in silico evidence). Green arrow → indicates activation of a pathway. ISG: Interferon stimulated genes, IRF: Interferon regulatory factors. MPro: Main protease, DHODH: Dihydroorotate dehydrogenase, UMP: Uridine monophosphate.
